Complex: Katanin complex, KATNAL1-KATNBL1 variant
Organism: Homo sapiens
Complex Portal accession: CPX-6381
Assembly: Heterododecamer

Uses the energy of ATP hydrolysis to sever microtubules enabling reorganisation during mitosis, meiosis, and development. Localizes to spindle poles during mitosis and plays an important role in spindle organization.

Properties: Initially forrms a heterodimer with a poor propensity for oligomerization due to existing in a self-inhibited AAA ATPase conformation. Heterodimerization creates a binding site for ASPM (Q8IZT6) or patronin/CAMSAP (Q5T5Y3/Q08AD1/Q9P1Y5) which results in recruitment to the microtubule. Katanin heterodimers diffuse along microtubule lattices, bind ATP, and begin to assemble into right-handed open rings. Initially, the open right-handed spiral of ATP-bound protomers appear to thread the beta-tubulin C-terminal domain into its pore through the approximately 40A gap in the ring. On hydrolysis of the ATP bound to three adjacent protomers and release of nucleotide from one protomer, the right-handed spiral is suggested to close into a flat ring encircling the beta-tubulin tail. Hydrolysis of the ATPs associated with the remaining three protomers may then result in the flat hexameric ring transitioning to a left-handed spiral conformation with five ADP protomers and one nucleotide-free protomer. This may induce the removal of an alpha-beta-tubulin dimer from the microtubule lattice. The hexamers then appear to rapidly disassemble and are probably not processive enzymes.

Gene Ontology: cytoplasmic microtubule organization (GO:0031122); microtubule-severing ATPase activity (GO:0008568); katanin complex (GO:0008352); microtubule cytoskeleton (GO:0015630)

Components:
ATP (CHEBI:15422), 6 copies
KATNAL1 (Katanin p60 ATPase-containing subunit A-like 1, UniProt Q9BW62), 6 copies
KATNBL1 (KATNB1-like protein 1, UniProt Q9H079), 6 copies

EC: 5.6.1.1
hu.MAP: huMAP3_09573.1, huMAP3_04019.1, huMAP3_00793.1
Evidence: physical interaction evidence used in manual assertion (ECO:0000353); intact:EBI-16422435
References: PMID 28783150, PMID 29752405, PMID 28436967